MNXR96575: CDS 18 1 20 4

Reaction: CTP + Pa hs 18 1 20 4 = diphosphate + Cdpdag hs 18 1 20 4
Not balanced or not checked.

The same reaction in each source database:
- BiGG CDS_18_1_20_4 (CDS 18 1 20 4): Diphosphate + Cdpdag hs 18 1 20 4[c] = CTP C9H12N3O14P3 + H+ + Pa hs 18 1 20 4[c]
